Model of somatic sex determination in C
Direct protein–protein interaction between the intracellular domain of TRA-2 and the transcription factor TRA-1A modulates feminizing activity in C. elegans. David H. Lum, et al. Genes Dev. 2000 Dec 15;14(24):3153-3165. PMC317132, F1

Model of somatic sex determination in C. elegans. (A) Genetic pathway regulating somatic sex determination. Barred lines indicate negative interactions, and arrows indicate positive interactions. The X/A ratio controls X chromosome dosage compensation and sex determination via xol-1 and the sdc genes. The regulatory pathway branches at the level of the sdc genes, and only the branch that controls somatic sex determination is shown. In XX animals, tra-2 negatively regulates the fem genes, allowing tra-1 to promote female development. In XO animals, elevated her-1 activity inhibits tra-2 and permits the fem genes to bring about male development by negatively regulating tra-1. (B) Molecular model of somatic sex determination. (Left) A high X/A ratio prevents HER-1 synthesis, allowing TRA-2A to inhibit the FEM proteins by binding FEM-3. TRA-1A is thus free direct female somatic development. (Right) A low X/A ratio results in the synthesis of HER-1, a small, secreted protein that inactivates the membrane protein TRA-2A, thereby releasing the FEM proteins from negative regulation. The FEM proteins then inhibit the activity of TRA-1A to cause male development. TRA-3 is shown as activating TRA-2A. See text for possible mechanism. Whether it is subject to sex-specific regulation is not known.

Automatic matches of the figure's words to Homo sapiens gene names (unchecked): SDC1, SDC2, SDC3, TRA2A
